chlorobiumquinone (cpd25749) in ModelSEED biochemistry

formula C47H64O3, charge 0, mass 676.0; SMILES CC/C(C)=C/CC/C(C)=C/CC/C(C)=C/CC/C(C)=C/CC/C(C)=C/CC/C(C)=C/CC/C(C)=C/C(=O)C1=C(C)C(=O)c2ccccc2C1=O; InChIKey YWMLSCOVGHJYHM-ILMHSFRGSA-N

MetaCyc CPD-9611

Formed in:
- NADP + 2-Octaprenyl-6-methoxy-1,4-benzoquinol => NADPH + 7 H+ + chlorobiumquinone (rxn36836, EC 1.6.5.2)
- NAD + 2-Octaprenyl-6-methoxy-1,4-benzoquinol => NADH + 7 H+ + chlorobiumquinone (rxn36837, EC 1.6.5.2)